Regulatory Landscape of miRNAs in Glioblastoma (GBM) Pathogenesis
Exercise-associated microRNA programs as candidate modulators and biomarkers in glioblastoma: a narrative review. Tianlun Zheng, et al. Discov Oncol. 2026 Dec;17(NA). PMC13133296, F2

The Regulatory Landscape of miRNAs in Glioblastoma (GBM) Pathogenesis. This schematic illustrates how the dysregulation of microRNAs drives the six canonical hallmarks of GBM malignancy. The central tumor is depicted as the battleground between OncomiRs (represented in red/promoting motifs), which drive cancer progression, and Tumor Suppressor miRNAs (TS-miRNAs) (represented in blue/protective shields), which inhibit it. Regarding Proliferative Signaling, OncomiRs such as miR-21 and miR-10b bypass growth suppressors to sustain division, whereas TS-miRNAs like miR-7 block these pathways. Resistance to Cell Death is shown as an active evasion of apoptosis and autophagy mediated by OncomiRs, while TS-miRNAs attempt to trigger cell death. The figure highlights Replicative Immortality via the maintenance of Glioblastoma Stem Cells (GSCs) by OncomiRs, contrasted with the differentiation promoted by TS-miRNAs. Angiogenesis and Invasion are depicted as key structural changes driven by AngiomiRs (e.g., miR-296) and invasion-promoting miRNAs that activate EMT. Finally, the Drug Resistance panel identifies OncomiRs as active contributors to Temozolomide (TMZ) failure, while TS-miRNAs offer a mechanism for chemosensitization. The illustration concludes by positioning Exercise as a potential therapeutic modulator capable of restoring the balance of these miRNAs to favor tumor suppression

Text mining of the figure suggests these Homo sapiens genes: MIR17, MIR21, MIR34A, MIR10B, MIR296, MIR93, MIR9-3, MIR326
